Regulator: SPOP (speckle type BTB/POZ protein)
Species: Homo sapiens
Database: CollecTRI2
Regulator class: candidate transcription cofactor
Content: signed links from curated resources and from text mining of abstracts (ExTRI2); counts in brackets are statements of an increase or a decrease

Repressed targets (12):
- FADD (Fas associated via death domain): ExTRI2; PMID 31493386
- PDX1 (pancreatic and duodenal homeobox 1): ExTRI2; PMID 20811152
- SP7 (Sp7 transcription factor): Pavlidis2021 (2 up, 0 down); PMID 27930311
- MYC (MYC proto-oncogene, bHLH transcription factor): ExTRI2; PMID 28414305
- PTHLH (parathyroid hormone like hormone): ExTRI2, Pavlidis2021 (1 up, 1 down); PMID 27930311
- CD274 (CD274 molecule): ExTRI2 (0 up, 3 down); PMID 36198437, 34026438
- GLI2 (GLI family zinc finger 2): ExTRI2; PMID 30554998, 31167144, 20463034
- NLRP3 (NLR family pyrin domain containing 3): ExTRI2; PMID 35081502
- PTCH1 (patched 1): ExTRI2, Pavlidis2021 (1 up, 1 down); PMID 27930311
- GLI3 (GLI family zinc finger 3): ExTRI2, Pavlidis2021 (0 up, 4 down); PMID 27930311, 28412462
- IRF1 (interferon regulatory factor 1): ExTRI2; PMID 37622993
- COL1A1 (collagen type I alpha 1 chain): Pavlidis2021 (2 up, 0 down); PMID 27930311

Targets with no sign in the literature, given a negative sign by the database's default rules (4):
- HNRNPK (heterogeneous nuclear ribonucleoprotein K): ExTRI2; PMID 34857003
- MTOR (mechanistic target of rapamycin kinase): ExTRI2; PMID 28292441
- MYD88 (MYD88 innate immune signal transduction adaptor): ExTRI2; PMID 37059253
- PDK1 (pyruvate dehydrogenase kinase 1): ExTRI2; PMID 37640147
